Organism: Homo sapiens
Source: CORUM
Cell line: HEK293T cells
Purification: anti bait coimmunoprecipitation
Reference: PMID 12566418

Subunits (2):
- IRAK2 (interleukin 1 receptor associated kinase 2): Interleukin-1 receptor-associated kinase-like 2
- MAL (mal, T cell differentiation protein (MAL blood group)): Myelin and lymphocyte protein

Complex: IRAK2-MAL complex
The vaccinia virus protein A52R inhibits the activation of NF-kappaB by Mal by preventing the formation of an active Mal-IRAK2 signaling complex.
Synonyms: MAL-IRAK2 complex
Functions: pattern recognition receptor signaling pathway; modulation by virus of host process; regulation of toll-like receptor 4 signaling pathway; innate immune response; positive regulation of NF-kappaB transcription factor activity; defense response to virus
